A human gene variant entry

[Variations]
  mutations; OmimVar: 300036

[Networks]
  Glycine, serine and arginine metabolism (nt06033)

[Diseases]
  Cerebral creatine deficiency syndrome (H00849)

This variant is SLC6A8 deficiency.
KEGG variant 6535v1, Homo sapiens
Type: Loss of function
Gene: SLC6A8  solute carrier family 6 member 8

[References]
  Salomons GS et al. X-linked creatine-transporter gene (SLC6A8) defect: a new creatine-deficiency syndrome. Am J Hum Genet 68:1497-500 (2001) PMID:11326334
